Pathway: XMP biosynthesis via salvage pathway
Organism: Sinorhizobium medicae (strain WSM419) (Ensifer medicae)

Class: Purine metabolism

Sub-pathway: XMP from xanthine
Step 1 of 1: Xanthine-guanine phosphoribosyltransferase, gene gpt (Smed_1386), UniProt A6U9A2, EC 2.4.2.-, 2.4.2.22
  guanine + 5-phospho-alpha-D-ribose 1-diphosphate => GMP + diphosphate [RHEA:25424]
  xanthine + 5-phospho-alpha-D-ribose 1-diphosphate => XMP + diphosphate [RHEA:10800]
  hypoxanthine + 5-phospho-alpha-D-ribose 1-diphosphate => IMP + diphosphate [RHEA:17973]
  Cofactors: Mg(2+)
  Location: Cell inner membrane; Peripheral membrane protein
  Evidence for the pathway: by sequence model
